A compound

[Properties]
Formula: C10H15N3O3
Exact mass: 225.1113
Mol weight: 225.24

[Reactions]
4-(Methylnitrosamino)-1-(3-pyridyl)-1-butanol + Oxygen + NADPH + H+ <=> this compound + H2O + NADP+ (R09424, EC 1.14.14.1, 1.14.14.-)
this compound <=> 5-(3-Pyridyl)-2-hydroxytetrahydrofuran + N-Nitrosomethanamine (R09434)

[Pathways]
Metabolism of xenobiotics by cytochrome P450 (map00980)
Chemical carcinogenesis - DNA adducts (map05204)

[Networks]
DNA adduct formation (cancer) (nt06250)

The compound described above: 1-(Methylnitrosoamino)-4-(3-pyridinyl)-1,4-butanediol
KEGG compound C19577

[Cross-references]
PubChem: 124490249
ChEBI: 82571
